Shbdp1 (MGI:MGI:1333835)
Organism: Mus musculus
Type: Gene Ontology causal activity model

Annotated activities:
- Shbdp1 has SH3 domain binding [direct assay: PMID 9126384]